APY0201
organism not stated, Comparative Toxicogenomics Database, MeSH C000593705

APY0201 results in decreased activity of protein:
- PIKFYVE (PMID 31582538)
